Pathway of VEGFR-2 (produced using the Pathway Builder Tool)
Extraordinary response of metastatic pancreatic cancer to apatinib after failed chemotherapy: A case report and literature review. Cheng-Ming Li, et al. World J Gastroenterol. 2017 Nov 7;23(41):7478-7488. PMC5685854, Figure 7

Pathway of VEGFR-2 (produced using the Pathway Builder Tool). Bevacizumab targets VEGF-A to prevent its interaction with VEGFR-2; apatinib mainly targets VEGFR-2. VEGF: Vascular endothelial growth factor; VEGFR: Vascular endothelial growth factor receptor.

Text mining of the figure suggests these Homo sapiens genes: VEGFA, VEGFC, SRC, PXN
